A compound

[Properties]
Formula: C6H12O9S
Exact mass: 260.0202
Mol weight: 260.2191

Name of this compound: D-Galactose 6-sulfate
KEGG compound C01067

[Cross-references]
PubChem: 4306
ChEBI: 28525
NIKKAJI: J2.731.140G
